Compound: 3-(2-Carboxyethenyl)-cis,cis-muconate
KEGG compound C04366

Properties:
Formula: C9H8O6
Exact mass: 212.0321
Mol weight: 212.16

Reactions:
Caffeate + Oxygen <=> 3-(2-Carboxyethenyl)-cis,cis-muconate (R03365, EC 1.13.11.22)

Pathways:
Phenylpropanoid biosynthesis (map00940)

Cross-references:
PubChem: 7010
ChEBI: 16281
J-GLOBAL: J2.377.463A
